Drug: Fulvestrant (JAN/USP/INN)
KEGG drug D01161
Also called: Faslodex (TN)

## Properties
Formula: C32H47F5O3S
Exact mass: 606.3166
Mol weight: 606.77

## Efficacy
Antineoplastic, Estrogen receptor agonist/antagonist

## Diseases
Breast cancer, postmenopausal (HR positive)
Breast cancer, postmenopausal (HR positive, HER2 negative)

## Targets
NR3A (ESR)

## Pathways of the targets
Estrogen signaling pathway (hsa04915)
Pathways in cancer (hsa05200)
Breast cancer (hsa05224)

## Networks
Breast cancer (nt06270)

## Metabolism
Enzyme: CYP3A4

## Class
Antineoplastic
DG01585  Estrogen receptor antagonist
Metabolizing enzyme substrate
DG01633  CYP3A/CYP3A4 substrate
DG02913  CYP3A4 substrate

## Classification
Anatomical Therapeutic Chemical (ATC) classification > L ANTINEOPLASTIC AND IMMUNOMODULATING AGENTS > L02 ENDOCRINE THERAPY > L02B HORMONE ANTAGONISTS AND RELATED AGENTS > L02BA Anti-estrogens > L02BA03 Fulvestrant
USP drug classification > Antineoplastics > Antiestrogens/Modifiers > Fulvestrant
Therapeutic category of drugs in Japan > 4  Agents affecting cellular function > 42  Antineoplastics > 429  Miscellaneous > 4291  Other Antitumors
Drug groups > Antineoplastic > DG01585  Estrogen receptor antagonist
Drug groups > Metabolizing enzyme substrate > DG01633  CYP3A/CYP3A4 substrate > DG02913  CYP3A4 substrate
Drug classes > Antineoplastic > DG01585  Estrogen receptor antagonist
Target-based classification of drugs > Nuclear receptors > Estrogen like receptors > Estrogen receptor > NR3A (ESR)
New drug approvals in the USA [br08319.html] > New molecular entities and new therapeutic biological products
New drug approvals in Europe [br08329.html] > European public assessment reports (EPAR) authorised medicine
New drug approvals in Japan [br08318.html] > Drugs with new active ingredients
New drug approvals in the USA, Europe and Japan [br08328.html] > Approval dates by FDA, EMA and PMDA
Drug metabolizing enzymes and transporters [br08309.html] > Drug metabolizing enzymes
Pharmacogenomic biomarkers [br08341.html] > Somatic variations in targeted cancer therapies

## Comment
Therapeutic category: 4291
ATC code: L02BA03
Product: D01161<JP/US>

## Cross-references
CAS: 129453-61-8
PubChem: 7848224
ChEBI: 31638
PDB-CCD: FVS[PDBj]
LigandBox: D01161
NIKKAJI: J401.163E
